13(S)-HOT (cpd15032) in ModelSEED biochemistry

formula C18H29O3, charge -1, mass 293.0; SMILES CC/C=C\C[C@H](O)/C=C/C=C\CCCCCCCC(=O)[O-]; InChIKey KLLGGGQNRTVBSU-FQSPHKRJSA-M

Synonyms: (9Z,11E,13S,15Z)-13-Hydroxyoctadeca-9,11,15-trienoic acid; (9Z,11E,13S,15Z)-13-hydroxyoctadeca-9,11,15-trienoate; (9Z,11E,14Z)-(13S)-13-Hydroxyoctadeca-9,11,14-trienoic acid; (9Z,11E,15Z)-(13S)-13-Hydroxyoctadeca-9,11,15-trienoic acid; (9Z,11E,15Z)-(13S)-Hydroxyoctadeca-9,11,15-trienoate; 13(S)-HOTrE; 13(S)-HOTrE(alpha)

KEGG C16316; MetaCyc CPD-14994

Formed in:
- NADPH + H+ + 13(S)-HPOT => H2O + NADP + 13(S)-HOT (rxn41984)
Consumed in:
- H2O + 13(S)-HOT => 2 GSH + 13(S)-HPOT (rxn59789)